A compound

Properties:
- Formula: C16H21N3O4S2
- Exact mass: 383.0973
- Mol weight: 383.49

Classification:
- Prodrugs [br08324.html]

Name of this compound: Tebipenem
KEGG compound C21522

Cross-references:
- CAS: 161715-21-5
- PubChem: 336445160
